Reaction: Acceptor + Ergosterol <-> 2 H+ + Reduced acceptor + Ergosta-5,7,22,24(28)-tetraen-3beta-ol (SABIO-RK)